methylparaoxon
Eisenia fetida, Comparative Toxicogenomics Database, MeSH C008480

Interactions in context:
- methylparaoxon results in increased phosphorylation of and results in decreased activity of ACHE protein (PMID 17705652)
- pralidoxime inhibits the reaction [methylparaoxon results in increased phosphorylation of and results in decreased activity of ACHE protein] (PMID 17705652)
